2'-hydroxypyridoxine (cpd34589) in ModelSEED biochemistry

formula C8H11NO4, charge 0, mass 185.179; SMILES OCc1cnc(CO)c(O)c1CO; InChIKey FLVIETJQVDUKMQ-UHFFFAOYSA-N

Synonyms: 2'-hydroxypyridoxol

MetaCyc CPD-15380

Consumed in:
- Donor-H2 + 2'-hydroxypyridoxine <=> H2O + Pyridoxol + Acceptor (rxn41415)
- 2'-hydroxypyridoxine => 5-Phosphoribosylamine (rxn43197)